Caption: Model for σE-dependent regulation of the SsrB regulon. Membrane-targeting host defences including reactive oxygen stress and antimicrobial peptides cause an accumulation of unfolded outer membrane proteins (OMPs) and stimulate the cleavage of the anti-sigma factor RseA consequently releasing σE into the cytoplasm where it directs RNA polymerase to a subset of SPI-2 promoters. RpoE can positively or negatively regulate SsrB-regulated genes including integrated virulence genes unlinked with SPI-2 but has no effect on some effector genes such as sseL. This regulatory pathway may have evolved to coordinate virulence gene expression with host infection by responding to host-specific defence pathways that perturb the bacterial outer membrane.
Paper: RpoE fine tunes expression of a subset of SsrB-regulated virulence factors in Salmonella enterica serovar Typhimurium. Suzanne E Osborne, et al. BMC Microbiol. 2009;9:45-45. PMC2651894, F4
Pathway figure: Model for σE-dependent regulation of the SsrB regulon
